Transport, Inner Membrane in Escherichia coli str. K-12 substr. MG1655 (part 1 of 2)
Subsystem of iJO1366, a genome-scale metabolic model of Escherichia coli str. K-12 substr. MG1655. It holds 332 reactions and 248 genes.

1. 1,2 diacylglycerol transport via flipping (periplasm to cytoplasm, n-C12:0) (12DGR120tipp)
   1,2-Diacyl-sn-glycerol (didodecanoyl, n-C12:0) [periplasm] → 1,2-Diacyl-sn-glycerol (didodecanoyl, n-C12:0) [cytosol]

2. 1,2 diacylglycerol transport via flipping (periplasm to cytoplasm, n-C14:0) (12DGR140tipp)
   1,2-Diacyl-sn-glycerol (ditetradecanoyl, n-C14:0) [periplasm] → 1,2-Diacyl-sn-glycerol (ditetradecanoyl, n-C14:0) [cytosol]

3. 1,2 diacylglycerol transport via flipping (periplasm to cytoplasm, n-C14:1) (12DGR141tipp)
   1,2-Diacyl-sn-glycerol (ditetradec-7-enoyl, n-C14:1) [periplasm] → 1,2-Diacyl-sn-glycerol (ditetradec-7-enoyl, n-C14:1) [cytosol]

4. 1,2 diacylglycerol transport via flipping (periplasm to cytoplasm, n-C16:0) (12DGR160tipp)
   1,2-Diacyl-sn-glycerol (dihexadecanoyl, n-C16:0) [periplasm] → 1,2-Diacyl-sn-glycerol (dihexadecanoyl, n-C16:0) [cytosol]

5. 1,2 diacylglycerol transport via flipping (periplasm to cytoplasm, n-C16:1) (12DGR161tipp)
   1,2-Diacyl-sn-glycerol (dihexadec-9-enoyl, n-C16:1) [periplasm] → 1,2-Diacyl-sn-glycerol (dihexadec-9-enoyl, n-C16:1) [cytosol]

6. 1,2 diacylglycerol transport via flipping (periplasm to cytoplasm, n-C18:0) (12DGR180tipp)
   1,2-Diacyl-sn-glycerol (dioctadecanoyl, n-C18:0) [periplasm] → 1,2-Diacyl-sn-glycerol (dioctadecanoyl, n-C18:0) [cytosol]

7. 1,2 diacylglycerol transport via flipping (periplasm to cytoplasm, n-C18:1) (12DGR181tipp)
   1,2-Diacyl-sn-glycerol (dioctadec-11-enoyl, n-C18:1) [periplasm] → 1,2-Diacyl-sn-glycerol (dioctadec-11-enoyl, n-C18:1) [cytosol]

8. (R)-Propane-1,2-diol facilitated transport (periplasm) (12PPDRtpp)
   (R)-Propane-1,2-diol [periplasm] ⇌ (R)-Propane-1,2-diol [cytosol]

9. (S)-Propane-1,2-diol facilitated transport (periplasm) (12PPDStpp)
   (S)-Propane-1,2-diol [periplasm] ⇌ (S)-Propane-1,2-diol [cytosol]

10. 1,4-alpha-D-glucan transport via ABC system (periplasm) (14GLUCANabcpp)
   1,4-alpha-D-glucan [periplasm] + ATP [cytosol] + H2O [cytosol] → 1,4-alpha-D-glucan [cytosol] + ADP [cytosol] + H+ [cytosol] + Phosphate [cytosol]
   Genes: malE and malF and malG and malK

11. 2,3-diaminopropionate transport in via proton symport (23DAPPAt2pp)
   2,3-diaminopropionate [periplasm] + H+ [periplasm] → 2,3-diaminopropionate [cytosol] + H+ [cytosol]

12. 2-Acyl-sn-glycero-3-phosphatidate (n-C12:0) transporter via facilitated diffusion (periplasm) (2AGPA120tipp)
   2-dodecanoyl-sn-glycerol 3-phosphate [periplasm] → 2-dodecanoyl-sn-glycerol 3-phosphate [cytosol]
   Genes: lplT

13. 2-Acyl-sn-glycero-3-phosphatidate (n-C14:0) transporter via facilitated diffusion (periplasm) (2AGPA140tipp)
   2-tetradecanoyl-sn-glycerol 3-phosphate [periplasm] → 2-tetradecanoyl-sn-glycerol 3-phosphate [cytosol]
   Genes: lplT

14. 2-Acyl-sn-glycero-3-phosphatidate (n-C14:1) transporter via facilitated diffusion (periplasm) (2AGPA141tipp)
   2-tetradec-7-enoyl-sn-glycerol 3-phosphate [periplasm] → 2-tetradec-7-enoyl-sn-glycerol 3-phosphate [cytosol]
   Genes: lplT

15. 2-Acyl-sn-glycero-3-phosphatidate (n-C16:0) transporter via facilitated diffusion (periplasm) (2AGPA160tipp)
   2-hexadecanoyl-sn-glycerol 3-phosphate [periplasm] → 2-hexadecanoyl-sn-glycerol 3-phosphate [cytosol]
   Genes: lplT

16. 2-Acyl-sn-glycero-3-phosphatidate (n-C16:1) transporter via facilitated diffusion (periplasm) (2AGPA161tipp)
   2-hexadec-9-enoyl-sn-glycerol 3-phosphate [periplasm] → 2-hexadec-9-enoyl-sn-glycerol 3-phosphate [cytosol]
   Genes: lplT

17. 2-Acyl-sn-glycero-3-phosphatidate (n-C18:0) transporter via facilitated diffusion (periplasm) (2AGPA180tipp)
   2-octadecanoyl-sn-glycerol 3-phosphate [periplasm] → 2-octadecanoyl-sn-glycerol 3-phosphate [cytosol]
   Genes: lplT

18. 2-Acyl-sn-glycero-3-phosphatidate (n-C18:1) transporter via facilitated diffusion (periplasm) (2AGPA181tipp)
   2-octadec-11-enoyl-sn-glycerol 3-phosphate [periplasm] → 2-octadec-11-enoyl-sn-glycerol 3-phosphate [cytosol]
   Genes: lplT

19. 2-Acyl-sn-glycero-3-phosphoethanolamine (n-C12:0) transporter via facilitated diffusion (periplasm) (2AGPE120tipp)
   2-Acyl-sn-glycero-3-phosphoethanolamine (n-C12:0) [periplasm] → 2-Acyl-sn-glycero-3-phosphoethanolamine (n-C12:0) [cytosol]
   Genes: lplT

20. 2-Acyl-sn-glycero-3-phosphoethanolamine (n-C14:0) transporter via facilitated diffusion (periplasm) (2AGPE140tipp)
   2-Acyl-sn-glycero-3-phosphoethanolamine (n-C14:0) [periplasm] → 2-Acyl-sn-glycero-3-phosphoethanolamine (n-C14:0) [cytosol]
   Genes: lplT

21. 2-Acyl-sn-glycero-3-phosphoethanolamine (n-C14:1) transporter via facilitated diffusion (periplasm) (2AGPE141tipp)
   2-Acyl-sn-glycero-3-phosphoethanolamine (n-C14:1) [periplasm] → 2-Acyl-sn-glycero-3-phosphoethanolamine (n-C14:1) [cytosol]
   Genes: lplT

22. 2-Acyl-sn-glycero-3-phosphoethanolamine (n-C16:0) transporter via facilitated diffusion (periplasm) (2AGPE160tipp)
   2-Acyl-sn-glycero-3-phosphoethanolamine (n-C16:0) [periplasm] → 2-Acyl-sn-glycero-3-phosphoethanolamine (n-C16:0) [cytosol]
   Genes: lplT

23. 2-Acyl-sn-glycero-3-phosphoethanolamine (n-C16:1) transporter via facilitated diffusion (periplasm) (2AGPE161tipp)
   2-Acyl-sn-glycero-3-phosphoethanolamine (n-C16:1) [periplasm] → 2-Acyl-sn-glycero-3-phosphoethanolamine (n-C16:1) [cytosol]
   Genes: lplT

24. 2-Acyl-sn-glycero-3-phosphoethanolamine (n-C18:0) transporter via facilitated diffusion (periplasm) (2AGPE180tipp)
   2-Acyl-sn-glycero-3-phosphoethanolamine (n-C18:0) [periplasm] → 2-Acyl-sn-glycero-3-phosphoethanolamine (n-C18:0) [cytosol]
   Genes: lplT

25. 2-Acyl-sn-glycero-3-phosphoethanolamine (n-C18:1) transporter via facilitated diffusion (periplasm) (2AGPE181tipp)
   2-Acyl-sn-glycero-3-phosphoethanolamine (n-C18:1) [periplasm] → 2-Acyl-sn-glycero-3-phosphoethanolamine (n-C18:1) [cytosol]
   Genes: lplT

26. 2-Acyl-sn-glycero-3-phosphoglycerol (n-C12:0) transporter via facilitated diffusion (periplasm) (2AGPG120tipp)
   2-Acyl-sn-glycero-3-phosphoglycerol (n-C12:0) [periplasm] → 2-Acyl-sn-glycero-3-phosphoglycerol (n-C12:0) [cytosol]
   Genes: lplT

27. 2-Acyl-sn-glycero-3-phosphoglycerol (n-C14:0) transporter via facilitated diffusion (periplasm) (2AGPG140tipp)
   2-Acyl-sn-glycero-3-phosphoglycerol (n-C14:0) [periplasm] → 2-Acyl-sn-glycero-3-phosphoglycerol (n-C14:0) [cytosol]
   Genes: lplT

28. 2-Acyl-sn-glycero-3-phosphoglycerol (n-C14:1) transporter via facilitated diffusion (periplasm) (2AGPG141tipp)
   2-Acyl-sn-glycero-3-phosphoglycerol (n-C14:1) [periplasm] → 2-Acyl-sn-glycero-3-phosphoglycerol (n-C14:1) [cytosol]
   Genes: lplT

29. 2-Acyl-sn-glycero-3-phosphoglycerol (n-C16:0) transporter via facilitated diffusion (periplasm) (2AGPG160tipp)
   2-Acyl-sn-glycero-3-phosphoglycerol (n-C16:0) [periplasm] → 2-Acyl-sn-glycero-3-phosphoglycerol (n-C16:0) [cytosol]
   Genes: lplT

30. 2-Acyl-sn-glycero-3-phosphoglycerol (n-C16:1) transporter via facilitated diffusion (periplasm) (2AGPG161tipp)
   2-Acyl-sn-glycero-3-phosphoglycerol (n-C16:1) [periplasm] → 2-Acyl-sn-glycero-3-phosphoglycerol (n-C16:1) [cytosol]
   Genes: lplT

31. 2-Acyl-sn-glycero-3-phosphoglycerol (n-C18:0) transporter via facilitated diffusion (periplasm) (2AGPG180tipp)
   2-Acyl-sn-glycero-3-phosphoglycerol (n-C18:0) [periplasm] → 2-Acyl-sn-glycero-3-phosphoglycerol (n-C18:0) [cytosol]
   Genes: lplT

32. 2-Acyl-sn-glycero-3-phosphoglycerol (n-C18:1) transporter via facilitated diffusion (periplasm) (2AGPG181tipp)
   2-Acyl-sn-glycero-3-phosphoglycerol (n-C18:1) [periplasm] → 2-Acyl-sn-glycero-3-phosphoglycerol (n-C18:1) [cytosol]
   Genes: lplT

33. 5-Methylthio-D-ribose transport via proton symport (periplasm) (5MTRtpp)
   5-Methylthio-D-ribose [cytosol] + H+ [cytosol] → 5-Methylthio-D-ribose [periplasm] + H+ [periplasm]

34. 3-hydroxypropionate transport via proton symport (periplasm) (3HPPtpp)
   3-Hydroxypropanoate [cytosol] + H+ [cytosol] → 3-Hydroxypropanoate [periplasm] + H+ [periplasm]

35. Acetoacetate transport via proton symport  (periplasm) (ACACt2pp)
   Acetoacetate [periplasm] + H+ [periplasm] ⇌ Acetoacetate [cytosol] + H+ [cytosol]
   Genes: atoE

36. Acetaldehyde reversible transport (periplasm) (ACALDtpp)
   Acetaldehyde [periplasm] ⇌ Acetaldehyde [cytosol]
   Genes: none (spontaneous)

37. N-Acetyl-D-glucosamine transport via PEP:Pyr PTS  (periplasm) (ACGAptspp)
   N-Acetyl-D-glucosamine [periplasm] + Phosphoenolpyruvate [cytosol] → N-Acetyl-D-glucosamine 6-phosphate [cytosol] + Pyruvate [cytosol]
   Genes: (crr and ptsG and ptsH and ptsI) or (nagE and ptsH and ptsI)

38. Pyruvate reversible transport via proton symport (periplasm) (PYRt2rpp)
   H+ [periplasm] + Pyruvate [periplasm] ⇌ H+ [cytosol] + Pyruvate [cytosol]

39. N-acetyl-D-mannosamine transport via PTS  (periplasm) (ACMANAptspp)
   N-Acetyl-D-mannosamine [periplasm] + Phosphoenolpyruvate [cytosol] → N-Acetyl-D-mannosamine 6-phosphate [cytosol] + Pyruvate [cytosol]
   Genes: manX and manY and manZ and ptsH and ptsI

40. N-acetylmuramate transport via PEP:Pyr PTS (periplasm) (ACMUMptspp)
   N-Acetylmuramate [periplasm] + Phosphoenolpyruvate [cytosol] → N-acetylmuramate 6-phosphate [cytosol] + Pyruvate [cytosol]
   Genes: crr and murP and ptsH and ptsI

41. N-acetylneuraminate proton symport (periplasm) (ACNAMt2pp)
   N-Acetylneuraminate [periplasm] + H+ [periplasm] → N-Acetylneuraminate [cytosol] + H+ [cytosol]
   Genes: nanT

42. 5-Dehydro-D-gluconate transport via proton symport, reversible (periplasm) (5DGLCNt2rpp)
   5-Dehydro-D-gluconate [periplasm] + H+ [periplasm] ⇌ 5-Dehydro-D-gluconate [cytosol] + H+ [cytosol]
   Genes: idnT

43. O-Acetyl-L-serine export via facilitated transport (ACSERtpp)
   O-Acetyl-L-serine [cytosol] → O-Acetyl-L-serine [periplasm]
   Genes: eamB or eamA

44. Acetate reversible transport via proton symport (periplasm) (ACt2rpp)
   Acetate [periplasm] + H+ [periplasm] ⇌ Acetate [cytosol] + H+ [cytosol]

45. Na+/Acetate symport (periplasm) (ACt4pp)
   Acetate [periplasm] + Sodium [periplasm] → Acetate [cytosol] + Sodium [cytosol]
   Genes: actP

46. 2-oxoglutarate reversible transport via symport (periplasm) (AKGt2rpp)
   2-Oxoglutarate [periplasm] + H+ [periplasm] ⇌ 2-Oxoglutarate [cytosol] + H+ [cytosol]
   Genes: kgtP

47. D-alanyl-D-alanine (DalaDala) transport via ABC system (periplasm) (ALAALAabcpp)
   D-Alanyl-D-alanine [periplasm] + ATP [cytosol] + H2O [cytosol] → ADP [cytosol] + D-Alanyl-D-alanine [cytosol] + H+ [cytosol] + Phosphate [cytosol]
   Genes: (ddpA and ddpB and ddpC and ddpD and ddpF) or (dppA and dppB and dppC and dppD and dppF)

48. Adenine transport via proton symport (reversible) (periplasm) (ADEt2rpp)
   Adenine [periplasm] + H+ [periplasm] ⇌ Adenine [cytosol] + H+ [cytosol]
   Genes: xanP or adeP

49. Adenosine transport in via proton symport (periplasm) (ADNt2pp_copy1)
   Adenosine [periplasm] + H+ [periplasm] → Adenosine [cytosol] + H+ [cytosol]
   Genes: nupG or nupC

50. Adenosine transport in via proton symport (periplasm) (ADNt2pp_copy2)
   Adenosine [periplasm] + H+ [periplasm] ⇌ Adenosine [cytosol] + H+ [cytosol]
   Genes: xapB

51. L-alanine transport via ABC system (periplasm) (ALAabcpp)
   L-Alanine [periplasm] + ATP [cytosol] + H2O [cytosol] → ADP [cytosol] + L-Alanine [cytosol] + H+ [cytosol] + Phosphate [cytosol]
   Genes: livF and livG and livH and livJ and livM

52. L-alanine transport in via proton symport (periplasm) (ALAt2pp_copy2)
   L-Alanine [periplasm] + H+ [periplasm] ⇌ L-Alanine [cytosol] + H+ [cytosol]

53. L-alanine transport in via proton symport (periplasm) (ALAt2pp_copy1)
   L-Alanine [periplasm] + H+ [periplasm] → L-Alanine [cytosol] + H+ [cytosol]
   Genes: cycA

54. Adenosylcobalamin transport via ABC system (periplasm) (ADOCBLabcpp)
   Adenosylcobalamin [periplasm] + ATP [cytosol] + H2O [cytosol] → Adenosylcobalamin [cytosol] + ADP [cytosol] + H+ [cytosol] + Phosphate [cytosol]
   Genes: btuC and btuD and btuF

55. L-alanine transport in via sodium symport (periplasm) (ALAt4pp)
   L-Alanine [periplasm] + Sodium [periplasm] → L-Alanine [cytosol] + Sodium [cytosol]
   Genes: yaaJ

56. Allantoin transport in via proton symport (periplasm) (ALLTNt2rpp)
   Allantoin [periplasm] + H+ [periplasm] ⇌ Allantoin [cytosol] + H+ [cytosol]
   Genes: allW

57. D-allose transport via ABC system (periplasm) (ALLabcpp)
   D-Allose [periplasm] + ATP [cytosol] + H2O [cytosol] → ADP [cytosol] + D-Allose [cytosol] + H+ [cytosol] + Phosphate [cytosol]
   Genes: alsA and alsB and alsC

58. L-ascorbate transport via PEP:Pyr PTS (periplasm) (ASCBptspp)
   L-Ascorbate [periplasm] + Phosphoenolpyruvate [cytosol] → L-ascorbate-6-phosphate [cytosol] + Pyruvate [cytosol]
   Genes: ptsH and ptsI and ulaC and ulaB and ulaA

59. L-asparagine transport via ABC system (periplasm) (ASNabcpp)
   L-Asparagine [periplasm] + ATP [cytosol] + H2O [cytosol] → ADP [cytosol] + L-Asparagine [cytosol] + H+ [cytosol] + Phosphate [cytosol]

60. L-asparagine reversible transport via proton symport (periplasm) (ASNt2rpp)
   L-Asparagine [periplasm] + H+ [periplasm] ⇌ L-Asparagine [cytosol] + H+ [cytosol]
   Genes: ansP

61. Arsenite efflux via ATP hydrolysis (periplasm) (ASO3t8pp), EC 3.6.3.16
   Arsenite [cytosol] + ATP [cytosol] + H2O [cytosol] → ADP [cytosol] + Arsenite [periplasm] + H+ [cytosol] + Phosphate [cytosol]
   Genes: arsB

62. Cobinamide transport via ABC system (uptake, periplasm) (CBIuabcpp), EC 3.6.3.33
   ATP [cytosol] + Cobinamide [periplasm] + H2O [cytosol] → ADP [cytosol] + Cobinamide [cytosol] + H+ [cytosol] + Phosphate [cytosol]
   Genes: btuC and btuD and btuF

63. L-aspartate transport via ABC system (periplasm) (ASPabcpp), EC 3.6.3.21
   L-Aspartate [periplasm] + ATP [cytosol] + H2O [cytosol] → ADP [cytosol] + L-Aspartate [cytosol] + H+ [cytosol] + Phosphate [cytosol]
   Genes: gltI and gltJ and gltK and gltL

64. L-aspartate transport in via proton symport (periplasm) (ASPt2pp_copy2)
   L-Aspartate [periplasm] + H+ [periplasm] ⇌ L-Aspartate [cytosol] + H+ [cytosol]

65. Aspartate transport via proton symport (2 H) (periplasm) (ASPt2_2pp)
   L-Aspartate [periplasm] + 2 H+ [periplasm] → L-Aspartate [cytosol] + 2 H+ [cytosol]
   Genes: dctA

66. L-asparate transport via proton symport (3 H) (periplasm) (ASPt2_3pp)
   L-Aspartate [periplasm] + 3 H+ [periplasm] → L-Aspartate [cytosol] + 3 H+ [cytosol]
   Genes: dcuA or dcuB

67. L-aspartate transport in via proton symport (periplasm) (ASPt2pp_copy1)
   L-Aspartate [periplasm] + H+ [periplasm] → L-Aspartate [cytosol] + H+ [cytosol]
   Genes: gltP

68. Cob(1)alamin transport via ABC system (periplasm) (CBL1abcpp), EC 3.6.3.33
   ATP [cytosol] + Cob(I)alamin [periplasm] + H2O [cytosol] → ADP [cytosol] + Cob(I)alamin [cytosol] + H+ [cytosol] + Phosphate [cytosol]
   Genes: btuC and btuD and btuF

69. Beta-alanine transport in via proton symport (periplasm) (BALAt2pp)
   Beta-Alanine [periplasm] + H+ [periplasm] → Beta-Alanine [cytosol] + H+ [cytosol]
   Genes: cycA

70. Biotin transport via proton symport (periplasm) (BTNt2ipp)
   Biotin [periplasm] + H+ [periplasm] → Biotin [cytosol] + H+ [cytosol]

71. Butanesulfonate transport via ABC system (periplasm) (BUTSO3abcpp)
   ATP [cytosol] + Butanesulfonate [periplasm] + H2O [cytosol] → ADP [cytosol] + Butanesulfonate [cytosol] + H+ [cytosol] + Phosphate [cytosol]
   Genes: (ssuA and ssuB and ssuC) or (tauA and tauB and tauC)

72. L-Cysteinylglycine (Cys-Gly) transport via ABC system (periplasm) (CGLYabcpp)
   ATP [cytosol] + Cys Gly [periplasm] + H2O [cytosol] → ADP [cytosol] + Cys Gly [cytosol] + H+ [cytosol] + Phosphate [cytosol]
   Genes: dppA and dppB and dppC and dppD and dppF

73. Choline transport via ABC system (periplasm) (CHLabcpp)
   ATP [cytosol] + Choline [periplasm] + H2O [cytosol] → ADP [cytosol] + Choline [cytosol] + H+ [cytosol] + Phosphate [cytosol]
   Genes: yehW and yehX and yehY and osmF

74. Choline transport via proton symport (periplasm) (CHLt2pp)
   Choline [periplasm] + H+ [periplasm] → Choline [cytosol] + H+ [cytosol]
   Genes: betT or yeaV

75. Butyrate transport via proton symport, reversible (periplasm) (BUTt2rpp)
   Butyrate (n-C4:0) [periplasm] + H+ [periplasm] ⇌ Butyrate (n-C4:0) [cytosol] + H+ [cytosol]
   Genes: atoE

76. Chitobiose transport via PEP:Pyr PTS (periplasm) (CHTBSptspp)
   N,N'-diacetylchitobiose [periplasm] + Phosphoenolpyruvate [cytosol] → Diacetylchitobiose-6-phosphate [cytosol] + Pyruvate [cytosol]
   Genes: ptsI

77. CO2 transporter via diffusion (periplasm) (CO2tpp)
   CO2 [periplasm] ⇌ CO2 [cytosol]
   Genes: none (spontaneous)

78. Coprogen transport via ABC system (periplasm) (CPGNabcpp)
   ATP [cytosol] + Coprogen [periplasm] + H2O [cytosol] → ADP [cytosol] + Coprogen [cytosol] + H+ [cytosol] + Phosphate [cytosol]
   Genes: fhuB and fhuC and fhuD

79. Cyanate transport via proton symport (periplasm) (CYNTt2pp)
   Cyanate [periplasm] + H+ [periplasm] → Cyanate [cytosol] + H+ [cytosol]
   Genes: cynX

80. D-cysteine uptake via ABC system (periplasm) (CYSDabcpp)
   ATP [cytosol] + D-Cysteine [periplasm] + H2O [cytosol] → ADP [cytosol] + D-Cysteine [cytosol] + H+ [cytosol] + Phosphate [cytosol]

81. L-carnitine transport via ABC system (periplasm) (CRNabcpp)
   ATP [cytosol] + L-Carnitine [periplasm] + H2O [cytosol] → ADP [cytosol] + L-Carnitine [cytosol] + H+ [cytosol] + Phosphate [cytosol]
   Genes: proV and proW and proX

82. L-carnitine outward transport (H+ antiport) (CRNt2rpp)
   L-Carnitine [periplasm] + H+ [periplasm] ⇌ L-Carnitine [cytosol] + H+ [cytosol]
   Genes: proP

83. Carnitine/butyrobetaine antiporter (periplasm) (CRNt7pp)
   L-Carnitine [periplasm] + Gamma-butyrobetaine [cytosol] → L-Carnitine [cytosol] + Gamma-butyrobetaine [periplasm]
   Genes: caiT

84. Cytidine transport in via proton symport (periplasm) (CYTDt2pp_copy1)
   Cytidine [periplasm] + H+ [periplasm] → Cytidine [cytosol] + H+ [cytosol]
   Genes: nupC or nupG

85. Cytidine transport in via proton symport (periplasm) (CYTDt2pp_copy2)
   Cytidine [periplasm] + H+ [periplasm] ⇌ Cytidine [cytosol] + H+ [cytosol]
   Genes: xapB

86. Cytosine transport in via proton symport (periplasm) (CSNt2pp)
   Cytosine [periplasm] + H+ [periplasm] → Cytosine [cytosol] + H+ [cytosol]
   Genes: codB

87. Crotonobetaine transport via ABC system (periplasm) (CTBTabcpp)
   ATP [cytosol] + Crotonobetaine [periplasm] + H2O [cytosol] → ADP [cytosol] + Crotonobetaine [cytosol] + H+ [cytosol] + Phosphate [cytosol]
   Genes: proV and proW and proX

88. Cronobetaine outward transport (H+ antiport) (CTBTt2rpp)
   Crotonobetaine [periplasm] + H+ [periplasm] ⇌ Crotonobetaine [cytosol] + H+ [cytosol]
   Genes: proP

89. D-lactate transport via proton symport (periplasm) (D_LACt2pp)
   H+ [periplasm] + D-Lactate [periplasm] ⇌ H+ [cytosol] + D-Lactate [cytosol]
   Genes: lldP or glcA

90. Aerobactin transport via ABC system (periplasm) (ARBTNabcpp)
   Aerobactin [periplasm] + ATP [cytosol] + H2O [cytosol] → ADP [cytosol] + Aerobactin [cytosol] + H+ [cytosol] + Phosphate [cytosol]
   Genes: fhuB and fhuC and fhuD

91. Deoxyadenosine transport in via proton symport (periplasm) (DADNt2pp)
   Deoxyadenosine [periplasm] + H+ [periplasm] → Deoxyadenosine [cytosol] + H+ [cytosol]
   Genes: nupG or nupC

92. D-alanine transport in via proton symport (periplasm) (DALAt2pp)
   D-Alanine [periplasm] + H+ [periplasm] → D-Alanine [cytosol] + H+ [cytosol]
   Genes: cycA

93. Deoxycytidine transport in via proton symport (periplasm) (DCYTt2pp)
   Deoxycytidine [periplasm] + H+ [periplasm] → Deoxycytidine [cytosol] + H+ [cytosol]
   Genes: nupC or nupG

94. M-diaminopimelic acid ABC transport (periplasm) (DAPabcpp)
   Meso-2,6-Diaminoheptanedioate [periplasm] + ATP [cytosol] + H2O [cytosol] → Meso-2,6-Diaminoheptanedioate [cytosol] + ADP [cytosol] + H+ [cytosol] + Phosphate [cytosol]

95. 2-dehydro-3-deoxy-D-gluconate transport via proton symport, reversible (periplasm) (DDGLCNt2rpp)
   2-Dehydro-3-deoxy-D-gluconate [periplasm] + H+ [periplasm] ⇌ 2-Dehydro-3-deoxy-D-gluconate [cytosol] + H+ [cytosol]
   Genes: kdgT

96. Arbutin transport via PEP:Pyr PTS (periplasm) (ARBTptspp)
   Arbutin [periplasm] + Phosphoenolpyruvate [cytosol] → Arbutin 6-phosphate [cytosol] + Pyruvate [cytosol]
   Genes: (bglF and ptsH and ptsI) or (ascF and ptsH and ptsI)

97. Deoxyguanosine transport in via proton symport (periplasm) (DGSNt2pp)
   Deoxyguanosine [periplasm] + H+ [periplasm] → Deoxyguanosine [cytosol] + H+ [cytosol]
   Genes: nupG

98. Dihydroxyacetone transport via facilitated diffusion (periplasm) (DHAtpp)
   Dihydroxyacetone [periplasm] ⇌ Dihydroxyacetone [cytosol]

99. D-serine transport in via proton symport (periplasm) (DSERt2pp)
   H+ [periplasm] + D-Serine [periplasm] → H+ [cytosol] + D-Serine [cytosol]
   Genes: cycA

100. Deoxyinosine transport in via proton symport (periplasm) (DINSt2pp)
   Deoxyinosine [periplasm] + H+ [periplasm] → Deoxyinosine [cytosol] + H+ [cytosol]
   Genes: nupG

101. Deoxyuridine transport in via proton symport (periplasm) (DURIt2pp)
   Deoxyuridine [periplasm] + H+ [periplasm] → Deoxyuridine [cytosol] + H+ [cytosol]
   Genes: nupG or nupC

102. Dimethyl sulfoxide transport via diffusion (periplasm) (DMSOtpp)
   Dimethyl sulfoxide [periplasm] ⇌ Dimethyl sulfoxide [cytosol]
   Genes: none (spontaneous)

103. Ethanolamine transport in via proton symport (ETHAt2pp)
   Ethanolamine [periplasm] + H+ [periplasm] → Ethanolamine [cytosol] + H+ [cytosol]

104. Ethanesulfonate transport via ABC system (periplasm) (ETHSO3abcpp)
   ATP [cytosol] + Ethanesulfonate [periplasm] + H2O [cytosol] → ADP [cytosol] + Ethanesulfonate [cytosol] + H+ [cytosol] + Phosphate [cytosol]
   Genes: ssuA and ssuB and ssuC

105. Ethanol reversible transport via diffusion (periplasm) (ETOHtrpp)
   Ethanol [periplasm] ⇌ Ethanol [cytosol]
   Genes: none (spontaneous)

106. Fructose-6-phosphate transport via phosphate antiport (periplasm) (F6Pt6_2pp)
   D-Fructose 6-phosphate [periplasm] + 2 Phosphate [cytosol] → D-Fructose 6-phosphate [cytosol] + 2 Phosphate [periplasm]
   Genes: uhpT

107. Fructoselysine transport via proton symport (periplasm) (FRULYSt2pp)
   Fructoselysine [periplasm] + H+ [periplasm] → Fructoselysine [cytosol] + H+ [cytosol]
   Genes: frlA

108. D-fructuronate transport via proton symport, reversible (periplasm) (FRUURt2rpp)
   D-Fructuronate [periplasm] + H+ [periplasm] ⇌ D-Fructuronate [cytosol] + H+ [cytosol]
   Genes: gntP

109. Fructose transport via PEP:Pyr PTS (f6p generating) (periplasm) (FRUpts2pp)
   D-Fructose [periplasm] + Phosphoenolpyruvate [cytosol] → D-Fructose 6-phosphate [cytosol] + Pyruvate [cytosol]
   Genes: manX and manY and manZ and ptsH and ptsI

110. D-fructose transport via PEP:Pyr PTS (periplasm) (FRUptspp)
   D-Fructose [periplasm] + Phosphoenolpyruvate [cytosol] → D-Fructose 1-phosphate [cytosol] + Pyruvate [cytosol]
   Genes: fruA and fruB and ptsH and ptsI

111. L-fucose transport via proton symport (periplasm) (FUCtpp)
   L-Fucose [periplasm] + H+ [periplasm] ⇌ L-Fucose [cytosol] + H+ [cytosol]
   Genes: fucP

112. Fumarate transport via proton symport (2 H) (periplasm) (FUMt2_2pp)
   Fumarate [periplasm] + 2 H+ [periplasm] → Fumarate [cytosol] + 2 H+ [cytosol]
   Genes: dctA

113. Fumarate transport via proton symport (3 H) (periplasm) (FUMt2_3pp)
   Fumarate [periplasm] + 3 H+ [periplasm] → Fumarate [cytosol] + 3 H+ [cytosol]
   Genes: dcuA or dcuB or dcuC

114. Formaldehyde transport via diffusion (periplasm) (FALDtpp)
   Formaldehyde [periplasm] ⇌ Formaldehyde [cytosol]
   Genes: none (spontaneous)

115. Sn-glycerol-3-phosphocholine transport via ABC system (periplasm) (G3PCabcpp)
   ATP [cytosol] + Sn-Glycero-3-phosphocholine [periplasm] + H2O [cytosol] → ADP [cytosol] + Sn-Glycero-3-phosphocholine [cytosol] + H+ [cytosol] + Phosphate [cytosol]
   Genes: ugpA and ugpB and ugpC and ugpE

116. Sn-glycerol-3-phosphoethanolamine transport via ABC system (periplasm) (G3PEabcpp)
   ATP [cytosol] + Sn-Glycero-3-phosphoethanolamine [periplasm] + H2O [cytosol] → ADP [cytosol] + Sn-Glycero-3-phosphoethanolamine [cytosol] + H+ [cytosol] + Phosphate [cytosol]
   Genes: ugpA and ugpB and ugpC and ugpE

117. Sn-glycerol-3-phosphoglycerol transport via ABC system (periplasm) (G3PGabcpp)
   ATP [cytosol] + Glycerophosphoglycerol [periplasm] + H2O [cytosol] → ADP [cytosol] + Glycerophosphoglycerol [cytosol] + H+ [cytosol] + Phosphate [cytosol]
   Genes: ugpA and ugpB and ugpC and ugpE

118. Sn-glycerol-3-phosphoethanolamine transport via ABC system (periplasm) (G3PIabcpp)
   ATP [cytosol] + Sn-Glycero-3-phospho-1-inositol [periplasm] + H2O [cytosol] → ADP [cytosol] + Sn-Glycero-3-phospho-1-inositol [cytosol] + H+ [cytosol] + Phosphate [cytosol]
   Genes: ugpA and ugpB and ugpC and ugpE

119. Sn-glycerol-3-phosphoserine transport via ABC system (periplasm) (G3PSabcpp)
   ATP [cytosol] + Glycerophosphoserine [periplasm] + H2O [cytosol] → ADP [cytosol] + Glycerophosphoserine [cytosol] + H+ [cytosol] + Phosphate [cytosol]
   Genes: ugpA and ugpB and ugpC and ugpE

120. Glucose-6-phosphate transport via phosphate antiport (periplasm) (G6Pt6_2pp)
   D-Glucose 6-phosphate [periplasm] + 2 Phosphate [cytosol] → D-Glucose 6-phosphate [cytosol] + 2 Phosphate [periplasm]
   Genes: uhpT

121. D-gluconate transport via proton symport, reversible (periplasm) (GLCNt2rpp)
   D-Gluconate [periplasm] + H+ [periplasm] ⇌ D-Gluconate [cytosol] + H+ [cytosol]
   Genes: gntP or gntU or gntT or idnT

122. L-galactonate transport via proton symport (periplasm) (GALCTNLt2pp)
   L-Galactonate [periplasm] + H+ [periplasm] → L-Galactonate [cytosol] + H+ [cytosol]
   Genes: lgoT

123. D-galactonate transport via proton symport (periplasm) (GALCTNt2pp)
   D-Galactonate [periplasm] + H+ [periplasm] → D-Galactonate [cytosol] + H+ [cytosol]
   Genes: dgoT

124. D-galactarte transport via proton symport, reversible (periplasm) (GALCTt2rpp)
   D-Galactarate [periplasm] + H+ [periplasm] ⇌ D-Galactarate [cytosol] + H+ [cytosol]
   Genes: gudP or garP

125. D-glucarate transport via proton symport, reversible (periplasm) (GLCRt2rpp)
   D-Glucarate [periplasm] + H+ [periplasm] ⇌ D-Glucarate [cytosol] + H+ [cytosol]
   Genes: garP or gudP

126. Galactitol transport via PEP:Pyr PTS (periplasm) (GALTptspp)
   Galactitol [periplasm] + Phosphoenolpyruvate [cytosol] → Galactitol 1-phosphate [cytosol] + Pyruvate [cytosol]
   Genes: gatA and gatB and gatC and ptsH and ptsI

127. D-glucuronate transport via proton symport, reversible (periplasm) (GLCURt2rpp)
   D-Glucuronate [periplasm] + H+ [periplasm] ⇌ D-Glucuronate [cytosol] + H+ [cytosol]
   Genes: kdgT or exuT

128. D-glucose transport via ABC system (periplasm) (GLCabcpp), EC 3.6.3.17
   ATP [cytosol] + D-Glucose [periplasm] + H2O [cytosol] → ADP [cytosol] + D-Glucose [cytosol] + H+ [cytosol] + Phosphate [cytosol]
   Genes: mglA and mglB and mglC

129. D-galacturonate transport via proton symport, reversible (periplasm) (GALURt2rpp)
   D-Galacturonate [periplasm] + H+ [periplasm] ⇌ D-Galacturonate [cytosol] + H+ [cytosol]
   Genes: exuT

130. D-glucose transport via PEP:Pyr PTS (periplasm) (GLCptspp)
   D-Glucose [periplasm] + Phosphoenolpyruvate [cytosol] → D-Glucose 6-phosphate [cytosol] + Pyruvate [cytosol]
   Genes: (crr and malX and ptsH and ptsI) or (crr and ptsG and ptsH and ptsI) or (manX and manY and manZ and ptsH and ptsI)

131. D-glucose transport in via proton symport (periplasm) (GLCt2pp)
   D-Glucose [periplasm] + H+ [periplasm] → D-Glucose [cytosol] + H+ [cytosol]
   Genes: galP

132. D-galactose transport via ABC system (periplasm) (GALabcpp), EC 3.6.3.17
   ATP [cytosol] + D-Galactose [periplasm] + H2O [cytosol] → ADP [cytosol] + D-Galactose [cytosol] + H+ [cytosol] + Phosphate [cytosol]
   Genes: (mglA and mglB and mglC) or (yjfF and ytfQ and ytfR and ytfT)

133. L-glutamine transport via ABC system (periplasm) (GLNabcpp), EC 3.6.3.21
   ATP [cytosol] + L-Glutamine [periplasm] + H2O [cytosol] → ADP [cytosol] + L-Glutamine [cytosol] + H+ [cytosol] + Phosphate [cytosol]
   Genes: glnH and glnP and glnQ

134. D-galactose transport in via proton symport (periplasm) (GALt2pp)
   D-Galactose [periplasm] + H+ [periplasm] → D-Galactose [cytosol] + H+ [cytosol]
   Genes: galP

135. D-Glucosamine 6-phosphate transport via phosphate antiport (periplasm) (GAM6Pt6_2pp)
   D-Glucosamine 6-phosphate [periplasm] + 2 Phosphate [cytosol] → D-Glucosamine 6-phosphate [cytosol] + 2 Phosphate [periplasm]
   Genes: uhpT

136. D-glucosamine transport via PEP:Pyr PTS (periplasm) (GAMptspp)
   D-Glucosamine [periplasm] + Phosphoenolpyruvate [cytosol] → D-Glucosamine 6-phosphate [cytosol] + Pyruvate [cytosol]
   Genes: manX and manY and manZ and ptsH and ptsI

137. L-glutamate transport via ABC system (periplasm) (GLUabcpp), EC 3.6.3.21
   ATP [cytosol] + L-Glutamate [periplasm] + H2O [cytosol] → ADP [cytosol] + L-Glutamate [cytosol] + H+ [cytosol] + Phosphate [cytosol]
   Genes: gltI and gltJ and gltK and gltL

138. 4-aminobutyrate/glutamate antiport (periplasm) (GLUABUTt7pp)
   4-Aminobutanoate [cytosol] + L-Glutamate [periplasm] ⇌ 4-Aminobutanoate [periplasm] + L-Glutamate [cytosol]
   Genes: gadC

139. 4-aminobutyrate transport in via proton symport (periplasm) (ABUTt2pp)
   4-Aminobutanoate [periplasm] + H+ [periplasm] → 4-Aminobutanoate [cytosol] + H+ [cytosol]
   Genes: gabP

140. L-glutamate transport via proton symport, reversible (periplasm) (GLUt2rpp)
   L-Glutamate [periplasm] + H+ [periplasm] ⇌ L-Glutamate [cytosol] + H+ [cytosol]
   Genes: gltP

141. Na+/glutamate symport (periplasm) (GLUt4pp)
   L-Glutamate [periplasm] + Sodium [periplasm] → L-Glutamate [cytosol] + Sodium [cytosol]
   Genes: gltS

142. Glyceraldehyde facilitated diffusion (periplasm) (GLYALDtpp)
   D-Glyceraldehyde [periplasm] ⇌ D-Glyceraldehyde [cytosol]
   Genes: glpF

143. Glycine betaine transport via ABC system (periplasm) (GLYBabcpp)
   ATP [cytosol] + Glycine betaine [periplasm] + H2O [cytosol] → ADP [cytosol] + Glycine betaine [cytosol] + H+ [cytosol] + Phosphate [cytosol]
   Genes: yehW and yehX and yehY and osmF

144. Glycine betaine transport via proton symport (periplasm) (GLYBt2pp)
   Glycine betaine [periplasm] + H+ [periplasm] → Glycine betaine [cytosol] + H+ [cytosol]
   Genes: yeaV or proP

145. Sn-Glycerol 2-phosphate transport via ABC system (periplasm) (GLYC2Pabcpp)
   ATP [cytosol] + Glycerol 2-phosphate [periplasm] + H2O [cytosol] → ADP [cytosol] + Glycerol 2-phosphate [cytosol] + H+ [cytosol] + Phosphate [cytosol]
   Genes: ugpA and ugpB and ugpC and ugpE

146. Sn-Glycerol 3-phosphate transport via ABC system (periplasm) (GLYC3Pabcpp), EC 3.6.3.20
   ATP [cytosol] + Glycerol 3-phosphate [periplasm] + H2O [cytosol] → ADP [cytosol] + Glycerol 3-phosphate [cytosol] + H+ [cytosol] + Phosphate [cytosol]
   Genes: ugpA and ugpB and ugpC and ugpE

147. Glycerol-3-phosphate : phosphate antiporter (periplasm) (GLYC3Pt6pp)
   Glycerol 3-phosphate [periplasm] + Phosphate [cytosol] → Glycerol 3-phosphate [cytosol] + Phosphate [periplasm]
   Genes: glpT

148. D-glycerate transport via proton symport, reversible (periplasm) (GLYCAt2rpp)
   (R)-Glycerate [periplasm] + H+ [periplasm] ⇌ (R)-Glycerate [cytosol] + H+ [cytosol]
   Genes: gudP or garP

149. Guanine transport in via proton symport (periplasm) (GUAt2pp)
   Guanine [periplasm] + H+ [periplasm] → Guanine [cytosol] + H+ [cytosol]
   Genes: xanP

150. Guanine transport via diffusion (periplasm) (GUAtpp)
   Guanine [periplasm] ⇌ Guanine [cytosol]

151. H2O transport via diffusion (periplasm) (H2Otpp)
   H2O [periplasm] ⇌ H2O [cytosol]
   Genes: aqpZ (can also be spontaneous)

152. Glycolate transport via proton symport, reversible (periplasm) (GLYCLTt2rpp)
   Glycolate [periplasm] + H+ [periplasm] ⇌ Glycolate [cytosol] + H+ [cytosol]
   Genes: lldP or glcA

153. Glycolate transport via sodium symport (periplasm) (GLYCLTt4pp)
   Glycolate [periplasm] + Sodium [periplasm] → Glycolate [cytosol] + Sodium [cytosol]
   Genes: actP

154. Glycerol transport via channel (periplasm) (GLYCtpp)
   Glycerol [cytosol] ⇌ Glycerol [periplasm]
   Genes: glpF (can also be spontaneous)

155. H2s transport (periplasm) (H2St1pp)
   Hydrogen sulfide [cytosol] → Hydrogen sulfide [periplasm]
   Genes: none (spontaneous)

156. Hydrogen transport diffusion (periplasm) (H2tpp)
   Hydrogen [periplasm] ⇌ Hydrogen [cytosol]
   Genes: none (spontaneous)

157. Glycine transport in via proton symport (periplasm) (GLYt2pp_copy1)
   Glycine [periplasm] + H+ [periplasm] → Glycine [cytosol] + H+ [cytosol]
   Genes: cycA or yeaV

158. Glycine transport in via proton symport (periplasm) (GLYt2pp_copy2)
   Glycine [periplasm] + H+ [periplasm] ⇌ Glycine [cytosol] + H+ [cytosol]

159. 3-hydroxycinnamic acid transport via proton symport, reversible (periplasm) (HCINNMt2rpp)
   3-hydroxycinnamic acid [periplasm] + H+ [periplasm] ⇌ 3-hydroxycinnamic acid [cytosol] + H+ [cytosol]
   Genes: mhpT

160. Glycine transport in via sodium symport (periplasm) (GLYt4pp)
   Glycine [periplasm] + Sodium [periplasm] → Glycine [cytosol] + Sodium [cytosol]
   Genes: yaaJ

161. Hexanoate transport via proton symport, reversible (periplasm) (HEXt2rpp)
   H+ [periplasm] + Hexanoate (n-C6:0) [periplasm] ⇌ H+ [cytosol] + Hexanoate (n-C6:0) [cytosol]
   Genes: atoE

162. L-histidine transport via ABC system (periplasm) (HISabcpp), EC 3.6.3.21
   ATP [cytosol] + H2O [cytosol] + L-Histidine [periplasm] → ADP [cytosol] + H+ [cytosol] + L-Histidine [cytosol] + Phosphate [cytosol]
   Genes: hisJ and hisM and hisP and hisQ

163. L-histidine reversible transport via proton symport (periplasm) (HISt2rpp)
   H+ [periplasm] + L-Histidine [periplasm] ⇌ H+ [cytosol] + L-Histidine [cytosol]
   Genes: aroP

164. L-homoserineserine efflux via proton symport (HOMt2pp)
   H+ [periplasm] + L-Homoserine [cytosol] → H+ [cytosol] + L-Homoserine [periplasm]
   Genes: rhtA or rhtB

165. Enterochelin transport (secretion) (FEENTERtpp)
   Enterochelin [cytosol] + H+ [periplasm] → Enterochelin [periplasm] + H+ [cytosol]
   Genes: entS

166. Guanosine transport in via proton symport (periplasm) (GSNt2pp)
   Guanosine [periplasm] + H+ [periplasm] → Guanosine [cytosol] + H+ [cytosol]
   Genes: nupG

167. 3-(3-hydroxyphenyl)propionate transport via proton symport, reversible (periplasm) (HPPPNt2rpp)
   3-(3-hydroxy-phenyl)propionate [periplasm] + H+ [periplasm] ⇌ 3-(3-hydroxy-phenyl)propionate [cytosol] + H+ [cytosol]
   Genes: mhpT

168. Isethionate transport via ABC system (periplasm) (ISETACabcpp)
   ATP [cytosol] + H2O [cytosol] + Isethionic acid [periplasm] → ADP [cytosol] + H+ [cytosol] + Isethionic acid [cytosol] + Phosphate [cytosol]
   Genes: (tauA and tauB and tauC) or (ssuA and ssuB and ssuC)

169. KDO(2)-lipid IV A transport via ABC system (periplasm) (K2L4Aabcpp)
   ATP [cytosol] + H2O [cytosol] + KDO(2)-lipid IV(A) [cytosol] → ADP [cytosol] + H+ [cytosol] + KDO(2)-lipid IV(A) [periplasm] + Phosphate [cytosol]
   Genes: msbA

170. Hypoxanthine transport (periplasm) (HYXNtpp)
   Hypoxanthine [periplasm] ⇌ Hypoxanthine [cytosol]

171. Lipoate transport via proton symport (periplasm) (LIPOt2pp)
   H+ [periplasm] + Lipoate [periplasm] → H+ [cytosol] + Lipoate [cytosol]